protein-lysine 6-oxidase
KEGG ortholog K00277
Symbol: LOX
EC: 1.4.3.13

Diseases:
Familial thoracic aortic aneurysm and dissection (H00801)

Functional classification:
KEGG Orthology (KO) > Not Included in Pathway or Brite > Unclassified: metabolism > Enzymes with EC numbers
Enzymes > 1. Oxidoreductases > 1.4  Acting on the CH-NH2 group of donors > 1.4.3  With oxygen as acceptor > 1.4.3.13  protein-lysine 6-oxidase

Genes in model organisms:
Homo sapiens (human): LOX
Mus musculus (house mouse): Lox
Drosophila melanogaster (fruit fly): Loxl1
Rattus norvegicus (rat): Lox
Danio rerio (zebrafish): loxl5b, loxa

Cross-references:
GO: 0004720

References:
Hamalainen ER et al. Molecular cloning of human lysyl oxidase and assignment of the gene to chromosome 5q23.3-31.2. Genomics 11:508-16 (1991) PMID:1685472
